Pathway figure: RNA-Seq analysis reveals an essential role of tyrosine metabolism pathway in response to root-rot infection in Gerbera hybrida
Paper: RNA-Seq analysis reveals an essential role of tyrosine metabolism pathway in response to root-rot infection in Gerbera hybrida. Nigarish Munir, et al. PLoS One. 2019;14(10):e0223519. PMC6808435, F6
Text mining of the figure suggests these Homo sapiens genes: HPPD, HGD, FAH

Caption: Red color represents the up-regulation of DEGs; Green color represents the down-regulation of DEGs.
